Reaction: N-acetyl-D-glucosamine + ATP = H(+) + ADP + N-acetyl-D-mannosamine 1-phosphate
Mass and charge balanced.

The same reaction in each source database:
- ModelSEED: ATP + N-Acetyl-D-glucosamine = ADP + H+ + N-Acetyl-D-glucosamine1-phosphate

Names: ATP:N-acetyl-D-glucosamine 1-phosphotransferase; R08968; N-acetylhexosamine 1-kinase
EC numbers: 2.7.1.162 (N-acetylhexosamine 1-kinase)
Source identifiers: ModelSEED rxn13990
MetaNetX MNXR137842
